The Unsaturated Fatty Acid Docosahexaenoic Acid in the Central Nervous System: Molecular and Cellular Insights
Roles of the Unsaturated Fatty Acid Docosahexaenoic Acid in the Central Nervous System: Molecular and Cellular Insights. Ana B. Petermann, et al. Int J Mol Sci. 2022 May;23(10):5390. PMC9141004, F2

DHA signaling pathways in neuron survival, morphology, and synaptic function. (A) DHA can promote neuron survival by different mechanisms, including the induction of cAMP response element-binding (CREB) and nuclear factor erythroid 2-related factor 2 (NRF2) pathways, or apoptosis inhibition by reducing the activities of caspase-3 and caspase-8. (B) Regarding neural morphology, DHA can trigger the activation of retinoid X receptor (RXR) and the G-protein coupled receptor GPR40/FFAR1, which can increase intracellular calcium by activation of Gq/PLC/IP3 or by activation of the tyrosine kinase Trk-B receptor (Trk-B-R) by its activator, brain-derived neurotrophic factor (BDNF), with subsequent activation of the CREB pathway. This latter axis can also be activated by the DHA metabolite DEA (synaptomide), which induces a GPR110-mediated increase in cAMP levels. (C) The effects of DHA and DEA on synaptic function include the expression of synaptic proteins, such as postsynaptic receptors or scaffolding proteins (left scheme), which lead to an enhancement of synaptic communication (middle scheme). Additionally, DHA exert a direct effect on ion channels, modulating their gating properties (right scheme). Whether DEA is also able to modulate the activity of ion channels is unknown.

Possible Homo sapiens genes, matched automatically to the figure's text: CREB1, CREB3, CREB5, CREB3L1, CREB3L2, CREB3L3, CREB3L4, CREM, ATF1, ATF2, GABPA, NFE2L2, AKT1, AKT2, AKT3, FFAR1, RXRA, RXRB, RXRG, BDNF, BDNF-AS, ADGRF1
